Left side:
- glyoxal: CHEBI:34779; formula C2H2O2, charge 0; SMILES O=CC=O
- L-lysyl-[protein]: GENERIC:9752; reactive part L-lysine residue (CHEBI:29969)
Right side:
- N(6)-(1-hydroxy-2-oxoethyl)-L-lysyl-[protein]: GENERIC:14845; reactive part N(6)-(1-hydroxy-2-oxoethyl)-L-lysine residue (CHEBI:141554)
Reaction SMILES (left to right): [H]C(=O)C([H])=O.*N[C@@H](CCCC[NH3+])C(*)=O>>*N[C@@H](CCCC[NH2+]C(O)C([H])=O)C(*)=O
Status: approved, chemically balanced.

Literature: PMID:20963454, PMID:23334546, PMID:25416785, PMID:29231845, PMID:18533367

These participants make up RHEA:57204: glyoxal + L-lysyl-[protein] = N(6)-(1-hydroxy-2-oxoethyl)-L-lysyl-[protein]
Comment: This reaction can occur spontaneously.
